SSTR5: innate immunity interactions
Curated in InnateDB. Organism: Homo sapiens.

- SSTR5 interacts with GOPC (physical association). two hybrid, PMID 16012170
- SSTR5 interacts with PDZK1 (physical association). two hybrid, PMID 16012170
- SSTR5 interacts with PEX5 (physical association). two hybrid, PMID 16012170
- SSTR5 physically interacts with GOPC (physical interaction). peptide array, PMID 18754678; fluorescence polarization spectroscopy, PMID 18754678; pull down, PMID 16012170
- SSTR5 physically interacts with PDZK1 (physical interaction). pull down, PMID 16012170
- SSTR5 physically interacts with PEX5 (physical interaction). pull down, PMID 16012170